Pathway figure: HCMV encoded proteins which help to evade CD4+ T cell mediated immune responses
Paper: The CD4+ T Cell Response to Human Cytomegalovirus in Healthy and Immunocompromised People. Eleanor Y. Lim, et al. Front Cell Infect Microbiol. 2020;10:202. PMC7248300, F2
Text mining of the figure suggests these Homo sapiens genes: CD4, CGAS, CIITA, DAXX

Caption: HCMV encoded proteins which help to evade CD4+ T cell mediated immune responses. Illustrating the impact of US2 and US3 on the MHC Class II protein presentation pathway and the effect of various HCMV encoded proteins on Class II Transcriptional activator (CIITA) and interferon gamma (IFN-γ) signaling pathways and IFN-γ stimulated gene (ISG) transcription.
